Pathway: Siderophore biosynthesis
Organism: Arthrobotrys oligospora (strain ATCC 24927 / CBS 115.81 / DSM 1491) (Nematode-trapping fungus) (Didymozoophaga oligospora)

Class: Siderophore biosynthesis

Member: L-ornithine N(5)-oxygenase, gene Ao414, UniProt G1XSR6, EC 1.14.13.196
  L-ornithine + NADH + O2 = N(5)-hydroxy-L-ornithine + NAD(+) + H2O [RHEA:41512] PMID:38340066
  L-ornithine + NADPH + O2 = N(5)-hydroxy-L-ornithine + NADP(+) + H2O [RHEA:41508] PMID:38340066
  Cofactors: FAD
  Evidence for the pathway: experimental (PMID:38340066)
Member: Nonribosomal peptide synthetase Ao415, gene Ao415, UniProt G1XSR7, EC 6.3.2.-
  Function: Nonribosomal peptide synthetase; part of the gene cluster that mediates the biosynthesis of desferriferrichrome that chelates Fe(3+) to form ferrichrome (PubMed:38340066). Fe(3+) is a key factor for induction of trap formation and the fungus uses the iron chelating desferriferrichrome to sequester Fe(3+) to inhibit trap formation and increase nematicidal activity (PubMed:38340066). The biosynthesis of desferriferrichrome requires the action of the L-ornithine N(5)-oxygenase (LOO) Ao414 that hydroxylates L-ornithine at N(5), resulting in the formation of N(5)-hydroxyl-L-ornithine, which is subsequently N-acetylated to yield N(5)-acetyl-N(5)-hydroxy-L-ornithine (L-AHO). L-AHO harbors one hydroxamate moiety, which is the key core responsible for chelating iron. Then, L-AHO is further condensated with glycines to form desferriferrichrome through the NRPS protein Ao415 (Probable).
  Evidence for the pathway: experimental (PMID:38340066)
